CHEK1: pathway-derived functional interactions
Reactome functional interaction network. Organism: Homo sapiens.

CHEK1 acts on [activation, catalysis] BRCA2, CDC25A, CDC25C, RAD51.
CHEK1 acts on [activation] FAAP100, FANCA, FANCB, FANCC, FANCE, FANCF, FANCG, FANCL, HES1, TP73, UBE2T.
CHEK1 acts on [catalysis] E2F6, SEM1, WEE1.
CHEK1 acts on and is acted on by [activation, catalysis, expression control] TP53.
CHEK1 is acted on by [activation] PPP2CA, PPP2R1A, PPP2R2B, YWHAZ.
CHEK1 is acted on by [catalysis, same complex, shared input] ATR, ATRIP.
CHEK1 is functionally linked, without direction, to [same complex, shared input] ATM, BARD1, BLM, BRCA1, BRIP1, CEP164, CLSPN, DNA2, EXO1, HUS1, KAT5, KIT, KITLG, MRE11, NBN, RAD1, RAD17, RAD50, RAD9A, RAD9B, RBBP8, RFC2, RFC3, RFC4, RFC5, RHNO1, RMI1, RMI2, RPA1, RPA2, RPA3, TIMELESS, TIPIN, TOP3A, TOPBP1, WRN.